ACAA1 (Homo sapiens): relations recorded in KEGG
The pairs below are inferred automatically from reactions and complexes. Any citations are for those, not for the pair itself.

ACAA1 catalyses a step that follows the step catalysed by AANAT [PMID 6766863, 10722724, 11330072, 13084583]; ACAA2 [PMID 3597357, 4062874, 9469587, 9819701, 10407780, 10502673 and 1 more]; ACACA; ACAT1 [PMID 676035, 3597357, 4062874, 5725512, 6766863, 10502673 and 2 more]; ACOT12 [PMID 6766863, 11330072]; ACSM5; ACSS2 [PMID 10843999]; AKR1B10; ALAS1 [PMID 2095458, 6766863, 11330072]; ALAS2 [PMID 2095458, 6766863, 11330072]; ALDH6A1 [PMID 1527093, 3597357, 4062874, 10502673, 10947204]; ASAH1; AWAT2 [PMID 6766863, 11330072]; CERS1 [PMID 6766863, 9872981, 11330072]; CES5A; CHAT [PMID 6766863, 11330072]; COASY [PMID 6766863, 11330072, 11923312]; CPT1A [PMID 6766863, 11330072, 29425493]; CPT1B [PMID 6766863, 9344464, 11330072]; CPT1C [PMID 6766863, 11330072]; CPT2 [PMID 1528846, 6766863, 11330072]; DLAT [PMID 2198287, 6766863, 11330072]; DLD; DLST; GCAT [PMID 6766863, 11330072].
ACAA1 catalyses a step that follows the step catalysed by GNPAT [PMID 1679347, 3821403, 6766863, 7487879, 7649996, 7775433 and 34 more]; GNPNAT1 [PMID 6766863, 11330072]; GPAT3 [PMID 6766863, 11330072]; HGSNAT [PMID 6766863, 11330072]; HIBCH [PMID 6766863, 11330072, 13457352]; JMJD7-PLA2G4B; LPCAT2 [PMID 6766863, 11330072]; LPCAT3 [PMID 6766863, 11330072]; LPCAT4 [PMID 6766863, 11330072]; LPGAT1; MBOAT1 [PMID 6766863, 11330072]; MBOAT7 [PMID 6766863, 11330072]; NAGS [PMID 6766863, 7126172, 11330072]; NAT1 [PMID 6766863, 11330072]; NAT2 [PMID 6766863, 11330072]; OGDH; OGDHL; PAFAH2; PDHB; PIGW; PLA2G10; PLA2G12A; PLA2G12B; PLA2G1B; PLA2G2A.
ACAA1 catalyses a step that follows the step catalysed by PLA2G2C; PLA2G2D; PLA2G2E; PLA2G2F; PLA2G3; PLA2G4A; PLA2G4B; PLA2G4E; PLA2G5; PLA2G6; PLB1; SAT2 [PMID 6766863, 11330072]; SCP2 [PMID 1679347, 1703300, 3597357, 3821403, 4062874, 7487879 and 31 more]; SLC27A5 [PMID 6639941, 8584017]; SOAT1 [PMID 6766863, 8407899, 8584017, 9020103, 9857049, 11330072 and 1 more]; SPTLC1 [PMID 6766863, 9363775, 11330072]; SUCLA2; SUCLG1; SUCLG2; TAFAZZIN.
ACAA1 catalyses a step that precedes the step catalysed by AACS; AANAT [PMID 6766863, 10722724, 11330072, 13084583]; AASDHPPT; ACAA2 [PMID 18371312]; ACACA [PMID 6766863, 11330072, 20952656]; ACAT1 [PMID 5725512, 6766863, 11330072, 17371050]; ACOT12 [PMID 6766863, 11330072]; ACSM5; ACSS2 [PMID 10843999]; AKR1B10; ALAS1; ALAS2; ALDH6A1 [PMID 1527093, 10947204]; ASAH1; AWAT2; CERS1; CES5A; CHAT [PMID 6766863, 11330072]; COASY; CPT1A [PMID 9691089]; CPT1B [PMID 9344464]; CPT1C; CPT2 [PMID 1528846]; DLAT [PMID 2198287, 6766863, 11330072]; DLD [PMID 2365818, 3718468, 9621512].
ACAA1 catalyses a step that precedes the step catalysed by DLST; GCAT [PMID 6766863, 11330072]; GNPNAT1 [PMID 6766863, 11330072]; GPAT3; HGSNAT [PMID 6766863, 11330072]; HIBCH; JMJD7-PLA2G4B; LPCAT2 [PMID 6766863, 11330072]; LPCAT4; NAGS [PMID 6766863, 7126172, 11330072]; NAT1 [PMID 6766863, 11330072]; NAT2 [PMID 6766863, 11330072]; OGDH; OGDHL; PAFAH2; PDHB; PIGW; PLA2G10; PLA2G12A; PLA2G12B; PLA2G1B; PLA2G2A; PLA2G2C; PLA2G2D; PLA2G2E.
ACAA1 catalyses a step that precedes the step catalysed by PLA2G2F; PLA2G3; PLA2G4A; PLA2G4B; PLA2G4E; PLA2G5; PLA2G6; PLB1; SAT2 [PMID 6766863, 11330072]; SCP2 [PMID 1679347, 1703300, 7487879, 7649996, 7775433, 7923814 and 13 more]; SLC27A5 [PMID 6639941, 8584017]; SOAT1; SPTLC1; SUCLA2; SUCLG1; SUCLG2.